SHMT1 (Homo sapiens): relations recorded in HumanCyc
Pathway Commons derived these pairs by rule from the database's reactions. Any PMIDs belong to those reactions, and may not test the pair.

SHMT1 catalyses a step that follows the step catalysed by AGXT [PMID 6783036, 8505317]; AGXT2 [PMID 8505317, 20018850]; ANPEP [PMID 8505317, 8611185, 9038835, 12675513]; ATIC [PMID 8505317, 8611185, 9038835, 9378707, 11948179, 14966129]; CBS [PMID 8505317, 19531479]; CNDP2 [PMID 964683, 4074331, 4919261, 6993048, 8505317, 8611185 and 4 more]; DPEP1 [PMID 964683, 4074331, 6293969, 8505317, 8611185, 9038835]; DPEP2 [PMID 8505317, 12738806]; GART [PMID 8505317, 12450384]; PIPOX [PMID 8505317, 10642506]; PTDSS2 [PMID 8505317, 8611185, 9038835, 19014349]; SLC1A4 [PMID 8505317, 8611185, 9038835, 14530974]; SLC36A1 [PMID 8505317, 8611185, 9038835, 11390972, 11959859, 12809675]; SLC38A5 [PMID 8505317, 8611185, 9038835, 12845534, 18195088]; SLC6A18 [PMID 8505317, 19478081]; SLC6A5 [PMID 8505317, 8611185, 9038835, 12719981]; SLC6A9 [PMID 8505317].
SHMT1 catalyses a step that precedes the step catalysed by AGXT [PMID 6783036, 8505317]; ALAS1 [PMID 627563, 2095458, 8505317]; ALAS2 [PMID 627563, 2095458, 8505317]; BAAT [PMID 627563, 8505317, 8611185, 9038835, 11980911]; CBS [PMID 681363, 8505317, 19531479]; FTCD [PMID 8505317, 8611185, 9038835, 12815595]; GARS1 [PMID 627563, 3110140, 6795186, 8505317, 9753690, 11802770 and 1 more]; GART [PMID 627563, 2147474, 2183217, 3110140, 6795186, 8505317 and 4 more]; GATM [PMID 627563, 3800397, 8505317, 8547310, 8611185, 9038835]; GCAT [PMID 627563, 8505317]; GLYAT [PMID 627563, 8505317]; GLYATL1 [PMID 627563, 8505317]; GLYATL2 [PMID 627563, 8505317]; GNMT [PMID 627563, 3110140, 6795186, 8505317, 8611185, 9038835 and 5 more]; GSS [PMID 447639, 627563, 3110140, 6795186, 7646467, 8505317 and 6 more]; GTPBP3 [PMID 8505317, 12011058, 12370316]; MTHFD2 [PMID 8505317, 18804703]; MTHFD2L [PMID 2786332, 8505317, 8611185, 9038835, 21163947]; MTO1 [PMID 8505317, 12011058, 12370316]; PTDSS1 [PMID 8505317, 8611185, 9038835, 19014349]; PTDSS2 [PMID 8505317, 8611185, 9038835, 19014349]; SARS1 [PMID 8505317]; SARS2 [PMID 8505317]; SDS [PMID 2674117, 8505317, 8611185, 9038835, 18342636]; SDSL [PMID 8505317, 18342636].
SHMT1 catalyses a step that precedes the step catalysed by SLC32A1 [PMID 627563, 8505317, 8611185, 9038835, 12750892, 15383652]; SPTLC1 [PMID 8505317, 8611185, 9038835, 9363775]; SPTLC2 [PMID 8505317, 8611185, 9038835, 9363775]; SPTLC3 [PMID 8505317, 9363775]; SPTSSA [PMID 8505317, 9363775]; SRR [PMID 8505317, 11054547].